Organism: Homo sapiens
Source: UbiBrowser, known E3 ligase substrates

Substrates (2):
- ESR1 (estrogen receptor 1): PMID 21397018
- PPARG (peroxisome proliferator activated receptor gamma): PMID 31653699

E3 family: Other
E3 ubiquitin ligase: AHR (aryl hydrocarbon receptor)
